A lipid-related gene of Arabidopsis thaliana (LIPID MAPS Proteome Database).

EC Number: 1.13.11.12
Catalytic Activity: Alpha-linolenate + O(2) = (9Z,11E,13S,15Z)-13- hydroperoxyoctadeca-9,11,15-trienoate.
Catalytic Activity: Linoleate + O(2) = (9Z,11E,13S)-13- hydroperoxyoctadeca-9,11-dienoate.
Cofactor: Name=Fe cation; Xref=ChEBI:CHEBI:24875; Evidence={ECO:0000255 PROSITE-ProRule:PRU00726}; Note=Binds 1 Fe cation per subunit. {ECO:0000255 PROSITE- ProRule:PRU00726};
Function: Plant lipoxygenases may be involved in a number of diverse aspects of plant physiology including growth and development, pest resistance, and senescence or responses to wounding. Catalyzes the hydroperoxidation of lipids containing a cis,cis-1,4-pentadiene structure (By similarity). 13S-lipoxygenase that can use linolenic acid as substrates. {ECO:0000255 PROSITE- ProRule:PRU00726, ECO:0000269 PubMed:18949503}.
Induction: Induced by bacterial pathogens (e.g. Pseudomonas syringae pv. tomato), ozone O(3), and wounding. {ECO:0000269 PubMed:12609040, ECO:0000269 PubMed:19054359}.
Pathway: Lipid metabolism; oxylipin biosynthesis. {ECO:0000255 PROSITE-ProRule:PRU00726}.
Similarity: Belongs to the lipoxygenase family. {ECO:0000305}.
Similarity: Contains 1 lipoxygenase domain. {ECO:0000255 PROSITE- ProRule:PRU00726}.
Similarity: Contains 1 PLAT domain. {ECO:0000255 PROSITE- ProRule:PRU00152}.
Subcellular Location: Plastid, chloroplast {ECO:0000305}.
Tissue Specificity: Expressed in leaves. {ECO:0000269 PubMed:17369372}.
KEGG pathways: alpha-Linolenic acid metabolism; Linoleic acid metabolism; Metabolic pathways
GO function: iron ion binding (IEA); linoleate 13S-lipoxygenase activity (IDA)
GO process: anther dehiscence (IGI); anther development (IGI); lipid oxidation (IDA); oxylipin biosynthetic process (IEA); pollen development (IGI); response to bacterium (IEP); response to ozone (IEP); response to wounding (IEP); stamen filament development (IGI)
GO component: chloroplast (IEA)
Domains: Lipase/lipooxygenase, PLAT/LH2; Lipoxygenase; Lipoxygenase, C-terminal; Lipoxygenase, conserved site; Lipoxygenase, domain 3; Lipoxygenase, iron binding site; Lipoxygenase, plant; PLAT/LH2 domain

Together, these records describe AT1G72520, lipoxygenase 4 (Arabidopsis thaliana).